Text mining of the figure suggests these Homo sapiens genes: ATM, RAD50, MRE11, BRCA1, E2F1, H2AX, MDM2

Caption: The model of the signaling pathway mediated by ATM in response to DSBs induced by IR, as proposed by Kitagawa et al. (). Upon induction of DSB the MRE11, RAD50, and NBS1 proteins (MRN complex), as well as BRCA1, are recruited to its site. The MRN complex, when recruited to a DSB, combined with the “structural” change in chromatin resulting from DNA breakage (unwinding and altered torsional stress of the DNA double helix) activate ATM by triggering its auto-phosphorylation, which causes dissociation of the ATM dimer into two enzymatically active monomers, located at some distance from the DSB. After activation, ATM may phosphorylate several nucleoplasmic substrates such as p53, Chk1, Chk2, E2F1. The activated, monomeric ATM is recruited to the DSB when NBS1 and BRCA1 are already at the break site, at which point it phosphorylates several substrates, including NBS1 and SMC1. Phosphorylation of NBS1 targets ATM to Chk1 (), phosphorylation of SMC1 activates the S-phase checkpoint (,), while BRCA1 phosphorylation engages this protein in DSB repair involving either nonhomologous end joining (NHEJ) or homology-directed repair (HR). Phosphorylation of NBS1 is also essential for MRN stimulation of ATM activity towards Chk2 (). The MRN complex is critical for recruitment of ATM to the site of DSB and in mediating phosphorylation of p53 and H2AX by ATM (). Phosphorylation of p53 may lead to upregulation of p21 or Bax thereby arresting the cell in G1 or inducing apoptosis, respectively.
Paper: Cytometry of ATM Activation and Histone H2AX Phosphorylation to Estimate Extent of DNA Damage Induced by Exogenous Agents. Toshiki Tanaka, et al. Cytometry A. ;71(9):10.1002/cyto.a.20426. PMC3855668, Figure 1
Pathway figure: Model of the signaling pathway mediated by ATM in response to DSBs induced by IR, as proposed by Kitagawa et al
